# hsa-miR-502-3p

Organism: Homo sapiens
Source: DIANA-TarBase

Experimentally supported targets (193):
EZH1, LRP1, SNRNP200, SLC7A1, WIPF2, BMP2K, NUP58, CLDN11, ELP2, MARCKS, CDC37, EPAS1, LMNB2, DDX3X, NDUFV2, IL24, SGPL1, NONO, MBP, UTP14C, ZNF827, SUB1, MICB, SLC44A2, ACKR3,
PPP1R15B, POLDIP3, TBL2, KLHL9, DOCK8, CDC14B, SCRIB, ASXL2, ARL8B, HMGCS1, EIF4A2, CTSC, CTBP1, SOD2, LATS1, DSEL, SLC38A1, SHANK2, ZFP91, TBC1D23, GOT1, GOPC, DCP2, AP3S1, CREBZF,
BNIP3, PTX3, TDP2, PRNP, UNC119B, NUFIP2, EIF5, GTF2E1, CLASP1, RCC2, TP53INP1, RSBN1L, CNOT9, RIMS4, SEC11C, COQ10B, ZNF714, CERS6, FSAF1, AKAP11, HDGFL3, ZFHX4, TAOK3, RO60, SACS,
PCGF3, SERPINE2, ARHGEF1, FGF5, SEC24A, AFF4, STK26, NRBF2, HNRNPH3, DIAPH1, ZNF189, PTPN12, ZMYM2, AZI2, FOXO1, PRKX, PDP2, CLNS1A, PDGFA, CYP2U1, XXbac-BPG32J3.20, PEF1, MTPN, RAPGEF2, BTF3L4,
NFE2L2, CTNND1, SH3PXD2A, ARPC1B, RAD23B, LRRC59, ATP9A, PRKAR1A, VGLL3, PCNX4, FAM217B, PSMB4, GSK3B, SLC38A2, DHX40, KDSR, MORC3, DMXL2, RPS4Y1, BCL2, ELMO1, GJC1, TSPAN5, DPH6, DTX3,
PTP4A1, PCSK6, YPEL2, DAPP1, PPIL1, OSER1, ZBTB11, ANP32E, ANKFY1, CCN2, CEBPD, SSR3, SMIM17, MYH9, RCOR1, ATF7IP2, ERO1B, UNC50, ZDBF2, XRCC1, MIA3, LCOR, TRPS1, GABPA, TET3,
SEPSECS, LIG4, ATP13A3, STK38, ZBTB38, FBN2, ZDHHC4, ARL4C, USP37, HERC4, USP14, CSK, NXF1, ZC3H12C, PRKACB, RANBP2, IQSEC1, MAPK1, EIF2S1, ACO1, CARM1, GPRC5B, KIF21A, OGA, LPP,
AHNAK, TFCP2L1, TBL1XR1, DSE, PANK3, MTR, ATF2, RPRD1B, SSX2IP, STAT3, SNRPB, CHD6, ATP7B, BTBD7, ZBTB18, SUDS3, TRIM44, MTCL2
